Organism: Homo sapiens
Source: DisGeNet, disease

Members (59):
1. ACTG1, ADCY5, ANTXR2, ANXA2, ATIC, CA2, CALCR, CAP1, CCT2, COL1A1, COL1A2, CYP19A1, CYP24A1, ENO1, FGA, FGB, GAPDH, GORAB, GPC6, GPD2, GPX1, GSN, IDH2, IL6, IL6R, KL, LRP5, LTF, MGLL, OXCT1, P4HB, PARK7, PDLIM4, PGLS, PKM, PLEK, PNP, POMC, PRDX3, PSMA2, PSMA5, PTH, RAB7B, REN, RSU1, SOD2, TGFB1, TLN1, TNFRSF11B, TNFSF11
2. TPI1, TPM4, TUBA1B, U2AF1, VCL, VDR, WDR1, WNT1, ZDHHC13

Category: Osteoporosis